Organism: Mus musculus
Assembly: Heteropentamer

Components:
Chrna2 processed chain (Neuronal acetylcholine receptor subunit alpha-2, UniProt Q91X60-PRO_0000000341)
Chrnb2 processed chain (Neuronal acetylcholine receptor subunit beta-2, UniProt Q9ERK7-PRO_0000000380)

Ligands: nicotine (CHEBI:18723); acetylcholine (CHEBI:15355)
Evidence: biological system reconstruction evidence based on paralogy evidence used in manual assertion (ECO:0005546)
References: PMID 22309577, PMID 19481063, PMID 10353988, PMID 19126755, PMID 25460185, PMID 10908297

Complex: Neuronal nicotinic acetylcholine receptor complex, alpha2-beta2
Complex Portal accession: CPX-174
Also called: ionotropic acetylcholine receptor complex; neuronal acetylcholine receptor; alpha2-beta2; neuronal nicotinic acetylcholine-gated ion channel complex; neuronal nicotinic acetylcholine-gated cation channel complex; neuronal nicotinic acetylcholine-gated receptor complex; neuronal nicotinic acetylcholine-gated receptor-channel complex; neuronal nicotinic cholinergic receptor complex, alpha2-beta2

A ligand-gated ion channel receptor complex that is sensitive to endogenous achetylcholine and exogenous nicotinic agents. Ligand binding causes a conformational change of the receptor resulting in the formation of a pore that is permeable to Na+ and/or Ca2+ (inward) and K+ (outward) thereby depolarising the neuron. Mediates fast, short-lived synaptic transmission of neurotransmitters. Mainly found in optic lobe. Upregulated by pro-inflammatory cytokines, like TNF-alpha.

Properties: Pentamer with probable stoichiometry of 2:3 or 3:2. The alpha subunit always supplies the ‘plus’-side of the ligand binding interface and determines ligand affinity whilst any subunit can supply the ‘minus’-binding side which determines ligand selectivity. At least two ligand binding sides are present. Each subunit has four transmembrane domains and the transmembrane domains 2 line the channel influencing channel conductance and ion selectivity. Signal sequences guide cotranslational assembly in the ER membrane. Palmitoylation of cysteine residues during assembly influence cell-specific expression on the plasma membrane. N-linked, NH2-terminal glycosylation is required for insertion into the plasma membrane. Phosphorylation of the cytoplasmic loop regulates assembly, expression and function. MW ~290 kD for pentamer.

Gene Ontology: membrane depolarization (GO:0051899); nicotinic acetylcholine-gated receptor-channel complex (GO:0005892); acetylcholine-gated cation channel activity (GO:0022848); acetylcholine binding (GO:0042166)